5beta-Pregnane-3alpha,21-diol-11,20-dione (cpd03259) in ModelSEED biochemistry

formula C21H32O4, charge 0, mass 348.0; SMILES CC12CC(=O)C3C(CCC4C[C@H](O)CCC43C)C1CCC2C(=O)CO; InChIKey XWYBFXIUISNTQG-LWBRKPSMSA-N

Synonyms: 3alpha,21-Dihydroxy-5beta-pregnane-11,20-dione

KEGG C05478

Formed in:
- NAD + Tetrahydrocorticosterone <=> NADH + H+ + 5beta-Pregnane-3alpha,21-diol-11,20-dione (rxn03309, EC 1.1.1.146)
- NADP + Tetrahydrocorticosterone <=> NADPH + H+ + 5beta-Pregnane-3alpha,21-diol-11,20-dione (rxn03310, EC 1.1.1.146)
- NAD + 3alpha,20alpha,21-Trihydroxy-5beta-pregnane-11-one <=> NADH + H+ + 5beta-Pregnane-3alpha,21-diol-11,20-dione (rxn03313, EC 1.1.1.53)
Consumed in:
- NAD + 5beta-Pregnane-3alpha,21-diol-11,20-dione <=> NADH + H+ + 21-Hydroxy-5beta-pregnane-3,11,20-trione (rxn03311, EC 1.1.1.50)
- NADP + 5beta-Pregnane-3alpha,21-diol-11,20-dione <=> NADPH + H+ + 21-Hydroxy-5beta-pregnane-3,11,20-trione (rxn03312, EC 1.1.1.50)